NARF (nuclear prelamin A recognition factor)
Signalling relations curated in SPIKE. Organism: Homo sapiens.

- Upstream: ATM regulates (effect not stated) NARF by phosphorylation [Matsuoka 2007, PMID 17525332]
- Interacts with: UBE2D4 (Y2H) [PMID 19549727]; TAF9 (Y2H) [PMID 16713569]; UBE2K (Y2H) [PMID 19549727]; UBE2D2 (Y2H) [PMID 19549727]